Pathway: 2-deoxy-D-ribose 1-phosphate degradation
Organism: Frankia alni (strain DSM 45986 / CECT 9034 / ACN14a)

Class: Carbohydrate degradation

Sub-pathway: D-glyceraldehyde 3-phosphate and acetaldehyde from 2-deoxy-alpha-D-ribose 1-phosphate
Step 2 of 2: Deoxyribose-phosphate aldolase, gene deoC (FRAAL1197), UniProt Q0RRG0, EC 4.1.2.4
  2-deoxy-D-ribose 5-phosphate = D-glyceraldehyde 3-phosphate + acetaldehyde [RHEA:12821]
  Location: Cytoplasm
  Evidence for the pathway: by sequence model
